Pathway: thiamine diphosphate biosynthesis
Organism: Prochlorococcus marinus (strain MIT 9303)

Class: Cofactor biosynthesis

Member: Phosphomethylpyrimidine synthase, gene thiC (P9303_01971), UniProt A2C642, EC 4.1.99.17
  5-amino-1-(5-phospho-beta-D-ribosyl)imidazole + S-adenosyl-L-methionine = 4-amino-2-methyl-5-(phosphooxymethyl)pyrimidine + CO + 5'-deoxyadenosine + formate + L-methionine + 3 H(+) [RHEA:24840]
  Cofactors: [4Fe-4S] cluster
  Function: Catalyzes the synthesis of the hydroxymethylpyrimidine phosphate (HMP-P) moiety of thiamine from aminoimidazole ribotide (AIR) in a radical S-adenosyl-L-methionine (SAM)-dependent reaction.
  Evidence for the pathway: by sequence model

Sub-pathway: thiamine phosphate from 4-amino-2-methyl-5-diphosphomethylpyrimidine and 4-methyl-5-(2-phosphoethyl)-thiazole
Step 1 of 1: Thiamine-phosphate synthase, gene thiE (P9303_19391), UniProt A2CB21, EC 2.5.1.3
  2-[(2R,5Z)-2-carboxy-4-methylthiazol-5(2H)-ylidene]ethyl phosphate + 4-amino-2-methyl-5-(diphosphooxymethyl)pyrimidine + 2 H(+) = thiamine phosphate + CO2 + diphosphate [RHEA:47844]
  2-(2-carboxy-4-methylthiazol-5-yl)ethyl phosphate + 4-amino-2-methyl-5-(diphosphooxymethyl)pyrimidine + 2 H(+) = thiamine phosphate + CO2 + diphosphate [RHEA:47848]
  4-methyl-5-(2-phosphooxyethyl)-thiazole + 4-amino-2-methyl-5-(diphosphooxymethyl)pyrimidine + H(+) = thiamine phosphate + diphosphate [RHEA:22328]
  Cofactors: Mg(2+)
  Evidence for the pathway: by sequence model
